An enzyme

[Reaction]
  protein L-glutamate O5-methyl ester + H2O = protein L-glutamate + methanol

[Reactions in KEGG]
  Protein glutamate methyl ester + H2O <=> Protein glutamate + Methanol (R02624)

[Substrates]
  protein L-glutamate O5-methyl ester; H2O

[Products]
  protein L-glutamate; methanol

The enzyme described above: protein-glutamate methylesterase
EC 3.1.1.61
Class: Hydrolases > Acting on ester bonds > Carboxylic-ester hydrolases
Systematic name: protein-L-glutamate-O5-methyl-ester acylhydrolase
Also called: chemotaxis-specific methylesterase; methyl-accepting chemotaxis protein methyl-esterase; CheB methylesterase; methylesterase CheB; protein methyl-esterase; protein carboxyl methylesterase; PME; protein methylesterase; protein-L-glutamate-5-O-methyl-ester acylhydrolase

[Comment]
  Hydrolyses the products of EC 2.1.1.77 (protein-L-isoaspartate(D-aspartate) O-methyltransferase), EC 2.1.1.78 (isoorientin 3'-O-methyltransferase), EC 2.1.1.80 (protein-glutamate O-methyltransferase) and EC 2.1.1.100 (protein-S-isoprenylcysteine O-methyltransferase).

[Orthologs]
  two-component system, chemotaxis family, protein-glutamate methylesterase/glutaminase (cheB, K03412): E. coli cheB
  two-component system, chemotaxis family, response regulator WspF (wspF, K13491)
  two-component system, chemotaxis family, CheB/CheR fusion protein (cheBR, K13924)

[History]
  EC 3.1.1.61 created 1989, modified 2002

[References]
  Gagnon C et al. Purification and characterization of protein methylesterase from rat kidney. J Biol Chem 259:10212-5 (1984) PMID:6469959
  Kehry MR et al. Stimulus-induced changes in methylesterase activity during chemotaxis in Escherichia coli. J Biol Chem 259:11828-35 (1984) PMID:6384215
